Pathway: glycolysis
Organism: Methylibium petroleiphilum (strain ATCC BAA-1232 / LMG 22953 / PM1)

Class: Carbohydrate degradation

Sub-pathway: D-glyceraldehyde 3-phosphate and glycerone phosphate from D-glucose
Step 2 of 4: Glucose-6-phosphate isomerase, gene pgi (Mpe_A3094), UniProt A2SKF8, EC 5.3.1.9
  alpha-D-glucose 6-phosphate = beta-D-fructose 6-phosphate [RHEA:11816]
  Location: Cytoplasm
  Evidence for the pathway: by sequence model

Sub-pathway: pyruvate from D-glyceraldehyde 3-phosphate
Step 3 of 5: 2,3-bisphosphoglycerate-dependent phosphoglycerate mutase, gene gpmA (Mpe_A0713), UniProt A2SDN6, EC 5.4.2.11
  (2R)-2-phosphoglycerate = (2R)-3-phosphoglycerate [RHEA:15901]
  Evidence for the pathway: by sequence model
Step 4 of 5: Enolase, gene eno (Mpe_A2847), UniProt A2SJR2, EC 4.2.1.11
  (2R)-2-phosphoglycerate = phosphoenolpyruvate + H2O [RHEA:10164]
  Cofactors: Mg(2+)
  Location: Cytoplasm. Secreted. Cell surface
  Evidence for the pathway: by sequence model
